RHEA:73215: thiosulfate(in) + sulfate(out) = thiosulfate(out) + sulfate(in)

Left side:
- thiosulfate [trioxidosulfanidosulfate(1−)] (inside): CHEBI:33542; formula HO3S2, charge -1; SMILES O=S(=O)([O-])S
- sulfate (outside): CHEBI:16189; formula O4S, charge -2; SMILES O=S(=O)([O-])[O-]
Right side:
- thiosulfate [trioxidosulfanidosulfate(1−)] (outside): CHEBI:33542; formula HO3S2, charge -1; SMILES O=S(=O)([O-])S
- sulfate (inside): CHEBI:16189; formula O4S, charge -2; SMILES O=S(=O)([O-])[O-]
Reaction SMILES (left to right): [H]SS(=O)(=O)[O-].O=S(=O)([O-])[O-]>>[H]SS(=O)(=O)[O-].O=S(=O)([O-])[O-]
Status: approved, transport across a membrane, chemically balanced.

Enzymes curated in Swiss-Prot (16 proteins, 8 organisms):
- Homo sapiens (Human): SLC25A14, Brain mitochondrial carrier protein 1 (O95258; experimental; PMID:31356773); SLC25A30, Kidney mitochondrial carrier protein 1 (Q5SVS4; experimental; PMID:31356773); SLC26A1, Sulfate anion transporter 1 (Q9H2B4; experimental; PMID:27125215); SLC25A10, Mitochondrial dicarboxylate carrier (Q9UBX3; experimental; PMID:38780415)
- Rattus norvegicus (Rat): Slc25a10, Mitochondrial dicarboxylate carrier (O89035; by similarity); Slc26a1, Sulfate anion transporter 1 (P45380; experimental; PMID:3661708); Slc25a30, Kidney mitochondrial carrier protein 1 (Q5PQM9; by similarity)
- Saccharomyces cerevisiae (strain ATCC 204508 / S288c) (Baker's yeast): OAC1, Mitochondrial oxaloacetate transport protein (P32332; physiological direction left-to-right and right-to-left; experimental; PMID:18682385)
- Macaca fascicularis (Crab-eating macaque) (Cynomolgus monkey): SLC25A30, Kidney mitochondrial carrier protein 1 (Q8HXE3; by similarity)
- Mus musculus (Mouse): Slc26a1, Sulfate anion transporter 1 (P58735; by similarity); Slc25a30, Kidney mitochondrial carrier protein 1 (Q9CR58; by similarity); Slc25a10, Mitochondrial dicarboxylate carrier (Q9QZD8; by similarity); Slc25a14, Brain mitochondrial carrier protein 1 (Q9Z2B2; by similarity)
- Schizosaccharomyces pombe (strain 972 / ATCC 24843) (Fission yeast): oac1, Mitochondrial oxaloacetate transport protein (Q9UTN1; physiological direction left-to-right and right-to-left; by similarity)
- Xenopus laevis (African clawed frog): slc25a30, Kidney mitochondrial carrier protein 1 (Q6GQ22; by similarity)
- Xenopus tropicalis (Western clawed frog) (Silurana tropicalis): slc25a30, Kidney mitochondrial carrier protein 1 (Q5XGI1; by similarity)

Literature: PMID:31356773, PMID:18682385
